Ppp4r2 (MGI:MGI:3027896)
GO-CAM causal activity model. Organism: Mus musculus.

Annotated activities:
- Ppp4r2 acts causally upstream of or within hematopoietic progenitor cell differentiation [mutant phenotype: PMID 24029230]
- Ppp4r2 has protein binding; input Ppp4r3b; occurs in liver [physical interaction: PMID 20876121]
- Ppp4r2 has protein binding; input Ppp4r3a; occurs in liver [physical interaction: PMID 20876121]
Other statements:
- Ppp4r2 (located in cytoplasm (part of liver)) [direct assay: PMID 20876121]
- Ppp4r2 (located in nucleus (part of liver)) [direct assay: PMID 20876121]
- Ppp4r2 (part of protein phosphatase 4 complex (part of liver)) [direct assay: PMID 20876121]